Pathway: protein lipoylation via endogenous pathway
Organism: Francisella tularensis subsp. holarctica (strain LVS)

Class: Protein modification

Sub-pathway: protein N(6)-(lipoyl)lysine from octanoyl-[acyl-carrier-protein]
Step 1 of 2: Octanoyltransferase, gene lipB (FTL_1058), UniProt Q2A3E7, EC 2.3.1.181
  octanoyl-[ACP] + L-lysyl-[protein] = N(6)-octanoyl-L-lysyl-[protein] + holo-[ACP] + H(+) [RHEA:17665]
  Location: Cytoplasm
  Function: Catalyzes the transfer of endogenously produced octanoic acid from octanoyl-acyl-carrier-protein onto the lipoyl domains of lipoate-dependent enzymes. Lipoyl-ACP can also act as a substrate although octanoyl-ACP is likely to be the physiological substrate.
  Evidence for the pathway: by sequence model
Step 2 of 2: Lipoyl synthase, gene lipA (FTL_0927), UniProt Q2A3R2, EC 2.8.1.8
  [[Fe-S] cluster scaffold protein carrying a second [4Fe-4S](2+) cluster] + N(6)-octanoyl-L-lysyl-[protein] + 2 oxidized [2Fe-2S]-[ferredoxin] + 2 S-adenosyl-L-methionine + 4 H(+) = [[Fe-S] cluster scaffold protein] + N(6)-[(R)-dihydrolipoyl]-L-lysyl-[protein] + 4 Fe(3+) + 2 hydrogen sulfide + 2 5'-deoxyadenosine + 2 L-methionine + 2 reduced [2Fe-2S]-[ferredoxin] [RHEA:16585]
  Cofactors: [4Fe-4S] cluster
  Location: Cytoplasm
  Evidence for the pathway: by sequence model
